The Uncharacterized Archaeal/Bacterial 4 TMS (UAB4) Family (TC 9.B.337)
============================================================

Transporter Classification Database family. Class 9: Incompletely Characterized Transport Systems; subclass 9.B: Putative transport proteins.

The Uncharacterized Archaeal/Bacterial 4 TMS (UAB4) Family

The proteins of the UAB4 family derive from a wide range of archaea and bacteria, but they are usually small proteins of about 130 aas with 4 TMSs.